Candidate Homo sapiens genes, from OCR of the figure and alias matching: ST2, IL33, SIGIRR, MYD88, IRAK4, TRAF6, IRAK1

Caption: Activation and Attenuation of IL-33/ST2 Signaling. (A) IL-33/ST2 Signaling. IL-33 binds to ST2L causing a conformational change that leads to recruitment of IL1-RAcP. Heterodimerization of the transmembrane proteins results in interaction between their intracellular C-terminal domains that facilitates recruitment of adaptor molecules including MyD88, IRAK1, IRAK4, and TRAF6. Subsequent activation of transcription factors NF-κB, JNK, ERK, and p38 leads to expression of genes encoding cytokines, chemokines, and growth factors. (B) Attenuation of IL33-ST2 signaling. SIGIRR can disrupt the ST2L/IL1RAcP heterodimer. Phosphorylated ST2L is quickly internalized, polyubiquitinylated by the E3 ligase FBXL19 and targeted for degradation by the proteasome. Extracellular IL-33 can be sequestered by sST2 acting as a molecular decoy and can be quickly oxidized via its cysteine residues. Both processes prevent its interaction with the membrane bound ST2L receptor. Blue arrows indicate interaction between molecules, black arrows indicate gene regulation or transcriptional activation; red lines with bars indicate disruption of molecular interactions.
Paper: The Role of IL-33/ST2 Pathway in Tumorigenesis. Kristen M. Larsen, et al. Int J Mol Sci. 2018 Sep;19(9):2676. PMC6164146, F2
Pathway figure: Activation and Attenuation of IL-33/ST2 Signaling
